Organism: Homo sapiens
Source: miRTarBase
Content: experimentally tested microRNA to target interactions; genes are those of the organism named

Weak evidence from HITS-CLIP, PMID 19536157 (5):
BRAP, NUP205, KAT7, TIGAR, ZNF724

Weak evidence from HITS-CLIP, PMID 22927820 (2):
SAR1B, EIF2AK2

Weak evidence from HITS-CLIP, PMID 23313552 (49):
AS3MT, SIRAL2, TRUB2, WDR73, ZNF850, C1orf174, GP5, GABPB1, TMCO1, PLCXD1, CLCC1, CCSER2, COX18, HAUS5, NNMT, ZFP64, GPKOW, GXYLT2, PNMA2, AKNA, CENPM, CCDC71L, DARS2, LHX4, DNAJC28,
CD209, CD300LG, SLC25A34, PDXK, BRIX1, TMPRSS12, SINHCAF, SLC27A1, MDM2, MRNIP, ZNF451, CACNG8, IKBKG, SLC35D2, RAB33B, EVI5, PTK6, TMEM216, SPINDOC, GEMIN4, RNASEH2B, SFT2D2, ACBD7, TNFRSF10B

Weak evidence from HITS-CLIP, PMID 23706177 (4):
PRIM2, ZNF584, SLC11A2, RFC2

Weak evidence from HITS-CLIP, PMID 23824327 (36):
- MPHOSPH8 (M-phase phosphoprotein 8)
- PCDHA6 (protocadherin alpha 6)
- JMJD1C (jumonji domain containing 1C)
- ZNF831 (zinc finger protein 831)
- ZNF766 (zinc finger protein 766)
- ARSK (arylsulfatase family member K)
- ZNF674 (zinc finger protein 674)
- ZNF500 (zinc finger protein 500)
- ZC3H8 (zinc finger CCCH-type containing 8)
- RPH3AL (rabphilin 3A like (without C2 domains))
- KANSL3 (KAT8 regulatory NSL complex subunit 3)
- OR9Q1 (olfactory receptor family 9 subfamily Q member 1)
- SIGLEC14 (sialic acid binding Ig like lectin 14)
- IREB2 (iron responsive element binding protein 2)
- ZNF43 (zinc finger protein 43)
- GPR75 (G protein-coupled receptor 75)
- ABHD17B (abhydrolase domain containing 17B, depalmitoylase)
- MAK (male germ cell associated kinase)
- FOXN3 (forkhead box N3)
- SERPINA3 (serpin family A member 3)
- ZNF583 (zinc finger protein 583)
- COL22A1 (collagen type XXII alpha 1 chain)
- PAQR5 (progestin and adipoQ receptor family member 5)
- CELSR3 (cadherin EGF LAG seven-pass G-type receptor 3)
- MRM2 (mitochondrial rRNA methyltransferase 2)
- B3GNT6 (UDP-GlcNAc:betaGal beta-1,3-N-acetylglucosaminyltransferase 6)
- SLC10A6 (solute carrier family 10 member 6)
- GALNT17 (polypeptide N-acetylgalactosaminyltransferase 17)
- SMTNL2 (smoothelin like 2)
- ENO4 (enolase 4)
- WIZ (WIZ zinc finger)
- IRGQ (immunity related GTPase Q)
- PLCE1 (phospholipase C epsilon 1)
- F2 (coagulation factor II, thrombin)
- SEPTIN9 (septin 9)
- RABAC1 (Rab acceptor 1)

Weak evidence from HITS-CLIP, PMID 27418678 (4):
CASTOR2, CERS4, REEP5, SLC25A53

Weak evidence from HITS-CLIP, PMID 28735896 (1):
- ZSWIM5 (zinc finger SWIM-type containing 5)

Weak evidence from PAR-CLIP, PMID 20371350 (2):
PARP2, ZNF256

Weak evidence from PAR-CLIP, PMID 21572407 (8):
- GTF2E2 (general transcription factor IIE subunit 2)
- KIF23 (kinesin family member 23)
- LRIG3 (leucine rich repeats and immunoglobulin like domains 3)
- MED17 (mediator complex subunit 17)
- RHOQ (ras homolog family member Q)
- RRS1 (regulator of ribosome synthesis 1)
- ZNF117 (zinc finger protein 117)
- ZNF460 (zinc finger protein 460)

Weak evidence from PAR-CLIP, PMID 22012620 (2):
IGBP1, SLC25A36

Weak evidence from PAR-CLIP, PMID 22100165 (4):
- MTIF2 (mitochondrial translational initiation factor 2)
- TPT1 (tumor protein, translationally-controlled 1)
- C1D (C1D nuclear receptor corepressor)
- SUSD5 (sushi domain containing 5)

Weak evidence from PAR-CLIP, PMID 22291592 (8):
FYRD1, GUCY1A2, MC2R, SEC63, SLC13A4, TMEM242, ZNF607, ZNF620

Weak evidence from PAR-CLIP, PMID 23446348 (7):
- ADAP1 (ArfGAP with dual PH domains 1)
- CDK19 (cyclin dependent kinase 19)
- CERT1 (ceramide transporter 1)
- DCC (DCC netrin 1 receptor)
- EBNA1BP2 (EBNA1 binding protein 2)
- LRRC2 (leucine rich repeat containing 2)
- ZNF799 (zinc finger protein 799)

Weak evidence from PAR-CLIP, PMID 23592263 (24):
AP1S3, APOBEC3F, BAMBI, BDNF-AS, CA6, CEP97, DCPS, EMC7, GSPT1, HEATR3, JOSD1, MSMO1, NACC1, RHD, RPL22L1, RSKR, SHCBP1, TAF1D, TBC1D19, TRAF5, TRPM7, ZFAND4, ZNF844, ZNRF3

Weak evidence from PAR-CLIP, PMID 24398324 (2):
- CCND1 (cyclin D1)
- SLC12A5 (solute carrier family 12 member 5)

Weak evidence from PAR-CLIP, PMID 26701625 (4):
MYO18A, NLRP9, SLC5A5, YKT6

Weak evidence from PAR-CLIP, PMID 27292025 (55):
- AKR7A2 (aldo-keto reductase family 7 member A2)
- ATOX1 (antioxidant 1 copper chaperone)
- ATP6V0A2 (ATPase H+ transporting V0 subunit a2)
- BRIP1 (BRCA1 interacting DNA helicase 1)
- C17orf75 (chromosome 17 open reading frame 75)
- CD180 (CD180 molecule)
- CHMP1B (charged multivesicular body protein 1B)
- CRPPA (CDP-L-ribitol pyrophosphorylase A)
- CSE1L (chromosome segregation 1 like)
- DCPH1 (damage control phosphatase 1)
- DYNC1LI2 (dynein cytoplasmic 1 light intermediate chain 2)
- GMPPB (GDP-mannose pyrophosphorylase B)
- GNE (glucosamine (UDP-N-acetyl)-2-epimerase/N-acetylmannosamine kinase)
- GPRASP3 (G protein-coupled receptor associated sorting protein family member 3)
- HACE1 (HECT domain and ankyrin repeat containing E3 ubiquitin protein ligase 1)
- HAUS3 (HAUS augmin like complex subunit 3)
- IRAK2 (interleukin 1 receptor associated kinase 2)
- KBTBD12 (kelch repeat and BTB domain containing 12)
- KRTAP9-6 (keratin associated protein 9-6)
- LIPG (lipase G, endothelial type)
- MCCC2 (methylcrotonyl-CoA carboxylase subunit 2)
- MCM9 (minichromosome maintenance 9 homologous recombination repair factor)
- MED7 (mediator complex subunit 7)
- MRPS21 (mitochondrial ribosomal protein S21)
- MTHFD1 (methylenetetrahydrofolate dehydrogenase, cyclohydrolase and formyltetrahydrofolate synthetase 1)
- NT5DC3 (5'-nucleotidase domain containing 3)
- PPP1R15A (protein phosphatase 1 regulatory subunit 15A)
- PRECSIT (p53 regulated carcinoma associated Stat3 activating long intergenic non-protein coding transcript)
- PRPS1 (phosphoribosyl pyrophosphate synthetase 1)
- RBM4B (RNA binding motif protein 4B)
- RNF125 (ring finger protein 125)
- RPL24 (ribosomal protein L24)
- SCO1 (synthesis of cytochrome C oxidase 1)
- SCRG1 (stimulator of chondrogenesis 1)
- SCYL3 (SCY1 like pseudokinase 3)
- SFMBT2 (Scm like with four mbt domains 2)
- SGSM2 (small G protein signaling modulator 2)
- SGTB (small glutamine rich tetratricopeptide repeat co-chaperone beta)
- SH3RF2 (SH3 domain containing ring finger 2)
- SHMT1 (serine hydroxymethyltransferase 1)
- SLC41A2 (solute carrier family 41 member 2)
- SP140L (SP140 like nuclear body protein)
- SRSF7 (serine and arginine rich splicing factor 7)
- SUSD1 (sushi domain containing 1)
- SYNGR2 (synaptogyrin 2)
- TMED10 (transmembrane p24 trafficking protein 10)
- TMPRSS4 (transmembrane serine protease 4)
- TPR (translocated promoter region, nuclear basket protein)
- ULK2 (unc-51 like autophagy activating kinase 2)
- USP6NL (USP6 N-terminal like)
- WFDC8 (WAP four-disulfide core domain 8)
- WHAMM (WASP homolog associated with actin, golgi membranes and microtubules)
- ZNF35 (zinc finger protein 35)
- ZNF619 (zinc finger protein 619)
- ZNF699 (zinc finger protein 699)

microRNA: hsa-miR-6500-3p
